Colchicine
Cavia, Comparative Toxicogenomics Database, MeSH D003078

Effects on cell and tissue processes:
- Colchicine results in decreased axo-dendritic transport, in Trigeminal Ganglion (PMID 6202661)
